Kinetic measurements of one enzymatic reaction
Ovis aries: 21-hydroxysteroid dehydrogenase (NAD+) (EC 1.1.1.150). Source: The 21-Hydroxysteroid Dehydrogenases of Liver. A NICOTINAMIDE ADENINE DINUCLEOTIDE PHOSPHATE DEHYDROGENASE AND TWO NICOTINAMIDE ADENINE DINUCLEOTIDE DEHYDROGENASES (PMID 14253469).
  - forward direction; tissue liver; rate law Michaelis-Menten; pH 5.9, 30 °C; concentration(21-Dehydro-11-deoxycortisol) 8.7e-05 to 0.000697 M, concentration(unknown compound) 0.019 mg/ml, concentration(NADH) 0.00018 M, Km(21-Dehydro-11-deoxycortisol) 0.000111 M, kcat 0.0007967 s^-1

Reaction: NADH + H+ + 21-Dehydro-11-deoxycortisol <-> NAD+ + 11-Deoxycortisol (SABIO-RK)